GTF2E1: pathway-derived functional interactions
Reactome functional interaction network. Organism: Homo sapiens.

GTF2E1 acts on [catalysis, same complex, shared input] ELL, ELL2, ELL3, ICE1, ICE2, INTS1, INTS10, INTS11, INTS12, INTS13, INTS14, INTS2, INTS3, INTS4, INTS5, INTS6, INTS7, INTS8, INTS9, NABP1, NABP2, ZC3H8.
GTF2E1 is acted on by [activation] PCF11, SSU72, SUPT4H1, SUPT5H.
GTF2E1 is acted on by [catalysis, same complex, shared input] CCNH, CDK7, ERCC2, ERCC3, GTF2F1, GTF2F2, GTF2H1, GTF2H2, GTF2H3, GTF2H4, GTF2H5, MNAT1, POLR2A, POLR2B, POLR2C, POLR2D, POLR2E, POLR2F, POLR2G, POLR2H, POLR2I, POLR2J, POLR2K, POLR2L.
GTF2E1 is functionally linked, without direction, to [same complex, shared input] CCNK, CCNT1, CCNT2, CDK9, GTF2A1, GTF2A2, GTF2B, NCBP1, NCBP2, PHAX, POU2F1, POU2F2, RPAP2, RPRD1A, RPRD1B, RPRD2, SNAPC1, SNAPC2, SNAPC3, SNAPC4, SNAPC5, SP1, SRRT, TAF1, TAF10, TAF11, TAF12, TAF13, TAF15, TAF1L, TAF2, TAF3, TAF4, TAF4B, TAF5, TAF6, TAF7, TAF8, TAF9, TAF9B, TBP, ZNF143.
GTF2E1 is functionally linked, without direction, to [same complex] GTF2E2.